A lipid-related gene of Danio rerio (LIPID MAPS Proteome Database).

GO process: lipopolysaccharide biosynthetic process (IEA)
Domains: Acylneuraminate cytidylyltransferase; HAD-like domain; Nucleotide-diphospho-sugar transferases

Together, these records describe cmasa, cytidine monophosphate N-acetylneuraminic acid synthetase a (Danio rerio).